3.4.21
Organism: Homo sapiens
Source: Almen2009, classes

Members (12):
CORIN, FURIN, HTRA2, MBTPS1, PARL, RHBDL1, ST14, TMPRSS15, TMPRSS2, TMPRSS4, TMPRSS5, TMPRSS6